# nitrogen permease regulator 2
KEGG ortholog K20405
Symbol: NPRL2, NPR2

## Pathways
- mTOR signaling pathway (map04150)

## Diseases
- Familial focal epilepsy with variable foci (H02214)

## Functional classification
- KEGG Orthology (KO) > Brite Hierarchies > Protein families: genetic information processing > Membrane trafficking
- Membrane trafficking > Autophagy > Other autophagy associated proteins > SEACIT/GATOR1 complex

## Genes in model organisms
- Homo sapiens (human): NPRL2
- Mus musculus (house mouse): Nprl2
- Drosophila melanogaster (fruit fly): Nprl2
- Caenorhabditis elegans (nematode): nprl-2
- Saccharomyces cerevisiae (budding yeast): NPR2
- Rattus norvegicus (rat): Nprl2
- Danio rerio (zebrafish): nprl2
- Schizosaccharomyces pombe (fission yeast): npr2

## References
- Kurata A et al. TUSC4/NPRL2, a novel PDK1-interacting protein, inhibits PDK1 tyrosine phosphorylation and its downstream signaling. Cancer Sci 99:1827-34 (2008) doi:10.1111/j.1349-7006.2008.00874.x
